Reaction catalysed:
- squalene = dammara-20,24-diene
Rhea reactions: squalene = dammara-20,24-diene (RHEA:31023)

Swiss-Prot proteins (1 in 1 organisms):
- Dryopteris crassirhizoma (Thick stemmed wood fern): DCD (B3Y522)

This is EC 5.4.99.37, dammaradiene synthase.
Class: Isomerases (EC 5.-.-.-) > Intramolecular transferases (EC 5.4.-.-) > Transferring other groups (EC 5.4.99.-)
